A KEGG reference pathway (all organisms)

## Interactions and regulation
* TRAK2 binds GABRA group (GABRA, GABRB, GABRD, GABRE, GABRG, GABRP, GABRQ).
* GABRA group binds PLCL1.
* GABRA group binds HAP1.
* GABARAP binds GABRA group.
* GABRA group binds NSF.
* 4-Aminobutanoate activates GABBR, GABRA group and GABRR.
* GABBR activates GNAI group (GNAI, GNAO, GNB1, GNB2, GNB3, GNB4, GNB5, GNG2, GNG3, GNG4, GNG5, GNG7, GNG8, GNG10, GNG11, GNG12, GNG13, GNGT1, GNGT2).
* GNAI group inhibits ADCY1 group (ADCY1, ADCY2, ADCY3, ADCY4, ADCY5, ADCY6, ADCY7, ADCY8, ADCY9) and CACNA1A/CACNA1B.
* ADCY1 group activates 3',5'-Cyclic AMP.
* 3',5'-Cyclic AMP activates PKA.
* GABRA group binds GPHN.
* GNAI group activates KCNJ6.
* GNAI group inhibits CACNA1A group (CACNA1A, CACNA1B, CACNA1C, CACNA1D, CACNA1F, CACNA1S).

## Orthologs on the map
* glutaminase (glsA, GLS, K01425) [EC 3.5.1.2]: human GLS2, GLS; E. coli glsA, glsB
* glutamate decarboxylase (gadB, gadA, K01580) [EC 4.1.1.15]: human GAD1, GAD2; budding yeast GAD1; E. coli gadB, gadA
* glutamine synthetase (glnA, GLUL, K01915) [EC 6.3.1.2]: human GLUL; budding yeast GLN1; E. coli glnA
* classical protein kinase C alpha type (PRKCA, K02677) [EC 2.7.11.13]: human PRKCA, PRKCB, PRKCG; budding yeast PKC1
* voltage-dependent calcium channel P/Q type alpha-1A (CACNA1A, CAV2.1, K04344): human CACNA1A
* protein kinase A (PKA, K04345) [EC 2.7.11.11]: human PRKACA, PRKACB, PRKACG, PRKX; budding yeast TPK1, TPK3, TPK2
* guanine nucleotide-binding protein G(I)/G(S)/G(O) subunit gamma-12 (GNG12, K04347): human GNG12, 648044
* guanine nucleotide-binding protein G(o) subunit alpha (GNAO, G-ALPHA-O, K04534): human GNAO1
* guanine nucleotide-binding protein G(I)/G(S)/G(T) subunit beta-1 (GNB1, K04536): human GNB1; budding yeast STE4
* guanine nucleotide-binding protein G(I)/G(S)/G(T) subunit beta-2 (GNB2, K04537): human GNB2
* guanine nucleotide-binding protein subunit beta-4 (GNB4, K04538): human GNB4
* guanine nucleotide-binding protein subunit beta-5 (GNB5, K04539): human GNB5
* guanine nucleotide-binding protein G(I)/G(S)/G(O) subunit gamma-3 (GNG3, K04540): human GNG3
* guanine nucleotide-binding protein G(I)/G(S)/G(O) subunit gamma-4 (GNG4, K04541): human GNG4
* guanine nucleotide-binding protein G(I)/G(S)/G(O) subunit gamma-5 (GNG5, K04542): human GNG5
* guanine nucleotide-binding protein G(I)/G(S)/G(O) subunit gamma-7 (GNG7, K04543): human GNG7
* guanine nucleotide-binding protein G(I)/G(S)/G(O) subunit gamma-8 (GNG8, K04544): human GNG8
* guanine nucleotide-binding protein G(I)/G(S)/G(O) subunit gamma-10 (GNG10, K04545): human GNG10
* guanine nucleotide-binding protein G(I)/G(S)/G(O) subunit gamma-11 (GNG11, K04546): human GNG11
* guanine nucleotide-binding protein G(I)/G(S)/G(O) subunit gamma-13 (GNG13, K04547): human GNG13
* guanine nucleotide-binding protein G(T) subunit gamma-T1 (GNGT1, K04548): human GNGT1
* guanine nucleotide-binding protein G(I)/G(S)/G(O) subunit gamma-T2 (GNGT2, K04549): human GNGT2
* gamma-aminobutyric acid type B receptor (GABBR, K04615): human GABBR1, GABBR2
* guanine nucleotide-binding protein G(i) subunit alpha (GNAI, K04630): human GNAI1, GNAI2, GNAI3; budding yeast GPA2
* huntingtin-associated protein 1 (HAP1, K04647): human HAP1
* voltage-dependent calcium channel N type alpha-1B (CACNA1B, CAV2.2, K04849): human CACNA1B
* voltage-dependent calcium channel L type alpha-1C (CACNA1C, CAV1.2, K04850): human CACNA1C
* voltage-dependent calcium channel L type alpha-1D (CACNA1D, CAV1.3, K04851): human CACNA1D
* voltage-dependent calcium channel L type alpha-1F (CACNA1F, CAV1.4, K04853): human CACNA1F
* voltage-dependent calcium channel L type alpha-1S (CACNA1S, CAV1.1, K04857): human CACNA1S
* potassium inwardly-rectifying channel subfamily J member 6 (KCNJ6, KIR3.2, K05000): human KCNJ6
* solute carrier family 6 (neurotransmitter transporter, GABA) member 1 (SLC6A1, GAT1, K05034): human SLC6A1
* solute carrier family 6 (neurotransmitter transporter, GABA) member 11 (SLC6A11, GAT3, K05044): human SLC6A11
* solute carrier family 6 (neurotransmitter transporter, betaine/GABA) member 12 (SLC6A12, BGT1, K05045): human SLC6A12
* solute carrier family 6 (neurotransmitter transporter, GABA) member 13 (SLC6A13, GAT2, K05046): human SLC6A13
* gamma-aminobutyric acid receptor subunit alpha (GABRA, K05175): human GABRA1, GABRA2, GABRA3, GABRA4, GABRA5, GABRA6
* gamma-aminobutyric acid receptor subunit beta (GABRB, K05181): human GABRB1, GABRB2, GABRB3
* gamma-aminobutyric acid receptor subunit delta (GABRD, K05184): human GABRD
* gamma-aminobutyric acid receptor subunit epsilon (GABRE, K05185): human GABRE
* gamma-aminobutyric acid receptor subunit gamma (GABRG, K05186): human GABRG1, GABRG2, GABRG3
* gamma-aminobutyric acid receptor subunit pi (GABRP, K05189): human GABRP
* gamma-aminobutyric acid receptor subunit rho (GABRR, K05190): human GABRR3, GABRR1, GABRR2
* gamma-aminobutyric acid receptor subunit theta (GABRQ, K05192): human GABRQ
* tyrosine-protein kinase Src (SRC, K05704) [EC 2.7.10.2]: human SRC
* vesicle-fusing ATPase (NSF, SEC18, K06027) [EC 3.6.4.6]: human NSF; budding yeast SEC18
* guanine nucleotide-binding protein G(I)/G(S)/G(T) subunit beta-3 (GNB3, K07825): human GNB3
* guanine nucleotide-binding protein G(I)/G(S)/G(O) subunit gamma-2 (GNG2, K07826): human GNG2
* adenylate cyclase 1 (ADCY1, K08041) [EC 4.6.1.1]: human ADCY1
* adenylate cyclase 2 (ADCY2, K08042) [EC 4.6.1.1]: human ADCY2
* adenylate cyclase 3 (ADCY3, K08043) [EC 4.6.1.1]: human ADCY3
* adenylate cyclase 4 (ADCY4, K08044) [EC 4.6.1.1]: human ADCY4
* adenylate cyclase 5 (ADCY5, K08045) [EC 4.6.1.1]: human ADCY5
* adenylate cyclase 6 (ADCY6, K08046) [EC 4.6.1.1]: human ADCY6
* adenylate cyclase 7 (ADCY7, K08047) [EC 4.6.1.1]: human ADCY7
* adenylate cyclase 8 (ADCY8, K08048) [EC 4.6.1.1]: human ADCY8
* adenylate cyclase 9 (ADCY9, K08049) [EC 4.6.1.1]: human ADCY9
* GABA(A) receptor-associated protein (GABARAP, ATG8, K08341): human GABARAP, GABARAPL2, GABARAPL1; budding yeast ATG8
* 4-aminobutyrate aminotransferase / (S)-3-amino-2-methylpropionate transaminase (ABAT, K13524) [EC 2.6.1.19, 2.6.1.22]: human ABAT; budding yeast UGA1
* solute carrier family 38 (sodium-coupled neutral amino acid transporter), member 3 (SLC38A3, SNAT3, K13576): human SLC38A3
* solute carrier family 38 (sodium-coupled neutral amino acid transporter), member 2 (SLC38A2, SNAT2, K14207): human SLC38A2
* solute carrier family 38 (sodium-coupled neutral amino acid transporter), member 1 (SLC38A1, SNAT1, K14990): human SLC38A1
* solute carrier family 38 (sodium-coupled neutral amino acid transporter), member 5 (SLC38A5, SNAT5, K14992): human SLC38A5
* solute carrier family 32 (vesicular inhibitory amino acid transporter) (SLC32A, VGAT, K15015): human SLC32A1; budding yeast AVT1
* trafficking kinesin-binding protein 2 (TRAK2, GRIF1, K15374): human TRAK2
* inactive phospholipase C-like protein 1 (PLCL1, PRIP, K15375): human PLCL1
* gephyrin (GPHN, K15376) [EC 2.10.1.1, 2.7.7.75]: human GPHN
* classical protein kinase C beta type (PRKCB, K19662) [EC 2.7.11.13]: human PRKCB
* classical protein kinase C gamma type (PRKCG, K19663) [EC 2.7.11.13]: human PRKCG
* solute carrier family 12 (potassium/chloride transporter), member 5 (SLC12A5, KCC2, K23967): human SLC12A5

## Compounds
* L-Glutamate (C00025)
* 2-Oxoglutarate (C00026)
* Succinate (C00042)
* L-Glutamine (C00064)
* Calcium cation (C00076)
* Potassium cation (C00238)
* 4-Aminobutanoate (C00334)
* 3',5'-Cyclic AMP (C00575)
* Cl- (C00698)

This pathway is GABAergic synapse.
KEGG reference pathway map04727
Class: Organismal Systems > Nervous system

Gamma aminobutyric acid (GABA) is the most abundant inhibitory neurotransmitter in the mammalian central nervous system (CNS). When released in the synaptic cleft, GABA binds to three major classes of receptors: GABAA, GABAB, and GABAC receptors. GABAA and GABAC receptors are ionotropic and mediate fast GABA responses by triggering chloride channel openings, while GABAB receptors are metabotropic and mediate slower GABA responses by activating G-proteins and influencing second messenger systems. GABAA receptors, the major sites for fast inhibitory neurotransmission in the CNS, are regulated by phosphorylation mechanisms, affecting both their functional properties and their cell surface mobility and trafficking. GABA release by the presynaptic terminal is negatively regulated by GABAB autoreceptors, and is cleared from the extracellular space by GABA transporters (GATs) located either on the presynaptic terminal or neighboring glial cells.

## Network elements (human)
* Transport of chloride, GABAA receptor (N01887)
* GABA-GABBR-GNAI/O signaling pathway (N01888)
* Gbeta/gamma-KCNJ signaling (N01889)
* GABAA receptor trafficking (N01891)
* GABA metabolism and transport in glia (N01892)
* Glutamine metabolism and transport in neuron (N01893)
* Gbeta/gamma-CACNA signaling (N01899)

## Related pathways
* Citrate cycle (TCA cycle) (map00020)
* Alanine, aspartate and glutamate metabolism (map00250)
* Endocytosis (map04144)
* Synaptic vesicle cycle (map04721)

## Cross-references
* GO: 0051932

## References
* Davis KL et al. Neuropsychopharmacology: The fifth generation of progress Lippincott Williams & Wikins (2002) doi:10.1002/hup.431
* Farrant M and Kaila K. The cellular, molecular and ionic basis of GABA(A) receptor signalling. Prog Brain Res 160:59-87 (2007) doi:10.1016/S0079-6123(06)60005-8
* Ben-Ari Y et al. GABAA, NMDA and AMPA receptors: a developmentally regulated 'menage a trois'. Trends Neurosci 20:523-9 (1997) PMID:9364667
* Pinard A et al. GABAB receptors: physiological functions and mechanisms of diversity. Adv Pharmacol 58:231-55 (2010) doi:10.1016/S1054-3589(10)58010-4
* Chalifoux JR and Carter AG. GABAB receptor modulation of synaptic function. Curr Opin Neurobiol 21:339-44 (2011) doi:10.1016/j.conb.2011.02.004
* Padgett CL and Slesinger PA. GABAB receptor coupling to G-proteins and ion channels. Adv Pharmacol 58:123-47 (2010) doi:10.1016/S1054-3589(10)58006-2
* Emson PC. GABA(B) receptors: structure and function. Prog Brain Res 160:43-57 (2007) doi:10.1016/S0079-6123(06)60004-6
* Kornau HC. GABA(B) receptors and synaptic modulation. Cell Tissue Res 326:517-33 (2006) doi:10.1007/s00441-006-0264-7
* Jacob TC et al. GABA(A) receptor trafficking and its role in the dynamic modulation of neuronal inhibition. Nat Rev Neurosci 9:331-43 (2008) doi:10.1038/nrn2370
* Kneussel M. Dynamic regulation of GABA(A) receptors at synaptic sites. Brain Res Brain Res Rev 39:74-83 (2002) doi:10.1016/S0165-0173(02)00159-5
* Luscher B et al. GABAA receptor trafficking-mediated plasticity of inhibitory synapses. Neuron 70:385-409 (2011) doi:10.1016/j.neuron.2011.03.024
* Arancibia-Carcamo IL and Kittler JT. Regulation of GABA(A) receptor membrane trafficking and synaptic localization. Pharmacol Ther 123:17-31 (2009) doi:10.1016/j.pharmthera.2009.03.012
* Bak LK et al. The glutamate/GABA-glutamine cycle: aspects of transport, neurotransmitter homeostasis and ammonia transfer. J Neurochem 98:641-53 (2006) doi:10.1111/j.1471-4159.2006.03913.x
* Conti F et al. GABA transporters in the mammalian cerebral cortex: localization, development and pathological implications. Brain Res Brain Res Rev 45:196-212 (2004) doi:10.1016/j.brainresrev.2004.03.003
* Brambilla P et al. GABAergic dysfunction in mood disorders. Mol Psychiatry 8:721-37, 715 (2003) doi:10.1038/sj.mp.4001362
* Chebib M and Johnston GA. GABA-Activated ligand gated ion channels: medicinal chemistry and molecular biology. J Med Chem 43:1427-47 (2000) doi:10.1021/jm9904349
* PubMed ids linked to this entry: 10780899, 12086709, 12888801, 15210304, 16787421, 16932937, 17499108, 17499109, 18382465, 19374920, 20655481, 20655485, 21376567, 21555068, 9364667
